# Inha
Organism: Mus musculus
Protein name: Inhibin alpha chain

Receptors in cell-cell communication lists:
- Acvr2a (Activin receptor type-2A): listed by Baccin 2020, Cain 2020, CellTalkDB, ConnectomeDB2025, NicheNet v1, OmniPath ligrecextra, Skelly 2018, Yuzwa 2016; inferred from the human pair; stimulation; Cytokine; secreted ligand; curators' verdict: not expressed; PMID 12493742
- Tgfbr3 (Transforming growth factor beta receptor type 3): listed by Baccin 2020, Cain 2020, ConnectomeDB2025, LIANA mouse consensus, NicheNet v1, Skelly 2018, Yuzwa 2016; inferred from the human pair; Cytokine; secreted ligand; curators' verdict: not expressed; PMID 12493742
- Acvr1 (Activin receptor type-1): listed by Cain 2020, Ding 2016, LIANA mouse consensus, NicheNet v1, OmniPath ligrecextra, Skelly 2018; PMID 32196115, 29747587
- Acvr2b (Activin receptor type-2B): listed by Cain 2020, ConnectomeDB2025, NicheNet v1, OmniPath ligrecextra, Skelly 2018; inferred from the human pair; stimulation; PMID 12493742, 32196115, 29747587
- Acvr1b (Activin receptor type-1B): listed by Cain 2020, NicheNet v1, OmniPath ligrecextra, Skelly 2018; stimulation
- A0A0R4J097: listed by OmniPath ligrecextra; inhibition; PMID 12493742, 10746731
- Acvr1c (Activin receptor type-1C): listed by OmniPath ligrecextra; stimulation